Regulated entity: CDH4
Type: protein
Organism: Homo sapiens
Identifier: P55283
Protein name: Cadherin-4

Curated causal relations that act on it:
1. DIAPH1 (Protein diaphanous homolog 1) up-regulates the activity of CDH4.
  Evidence (PMID 22820501; Homo sapiens, MDA-MB-231 cell): Taken together, data obtained from MCF10A cells were consistent with the idea that Rho signaling to Dia1 and profilin-1 was essential for R-cadherin adherens junction formation.
2. PFN1 (Profilin-1) up-regulates the activity of CDH4.
  Evidence (PMID 22820501; Homo sapiens, MDA-MB-231 cell): Taken together, data obtained from MCF10A cells were consistent with the idea that Rho signaling to Dia1 and profilin-1 was essential for R-cadherin adherens junction formation.
3. calcium(2+) (small molecule) up-regulates the activity of CDH4 by chemical activation.
  Evidence (PMID 22535893; Homo sapiens): Cadherins are Ca(2+)-dependent cell-cell adhesion molecules that play critical roles in animal morphogenesis.